Nucleotide excision repair
Organism: Homo sapiens. WikiPathways WP4753.
Classified as: nucleotide excision repair pathway; DNA repair pathway

Nucleotide excision repair is a DNA repair mechanism that repairs DNA damaged by UV radiation. 
This type of damage produces bulky distortions in the shape of DNA double helix due to the addition of DNA adducts, mostly thymine dimers and 6,4-photoproducts.

Recognition of distortions leads to the removal of a short single-stranded DNA segment that includes the lesion, creating a single-strand gap in the DNA, which is subsequently filled in by DNA polymerase, which uses the undamaged strand as a template. NER can be divided into two subpathways (Global genomic NER and Transcription coupled NER) that differ only in their recognition of helix-distorting DNA damage. Nucleotide excision repair has more complexity in eukaryotes. 

Nucleotide excision repair (NER) is a particularly important DNA repair mechanism as evidenced by the severe human diseases that result from in-born genetic mutations of NER proteins including Xeroderma pigmentosum and Cockayne's syndrome.

This pathway was adapted from KEGG, REPAIRtoire and Wikipedia. The pathway layout is based on KEGG.

Steps of the pathway (the order is not curated; it follows the arrows of the diagram):
1. 5'; 5'; 3'; 3'; Pol II -> 5'; 5'; 3'; 3' (catalysed by Cul4-CSA complex (ERCC6:RBX1:CUL4A:CUL4B:ERCC8:DDB1 complex))
2. 5'; 5'; 3'; 3' -> 5'; 5'; 3'; 3' (catalysed by ERCC5:XPA:RPA1:RPA2:RPA3 complex, Transcription factor II H (GTF2H5:GTF2H4:CDK7:MNAT1:CCNH:ERCC2:ERCC3:GTF2H1:GTF2H2:GTF2H3 complex))
3. 5'; 5'; 3'; 3' -> 5'; 5'; 3'; 3' (catalysed by ERCC1:ERCC4 complex)
4. 5'; 5'; 3'; 3' -> 5'; 5'; 3' + 3' (catalysed by POLE:POLE2:POLE3:POLE4 complex, POLD1:POLD2:POLD3:POLD4 complex; promoted by PCNA:RFC1:RFC2:RFC3:RFC4:RFC5 complex)
5. 5'; 5'; 3' -> 5'; 5'; 3'; 3' (catalysed by LIG1)
6. 5'; 5'; 3'; 3' -> 5'; 5'; 3'; 3' (catalysed by Cul4-DDB complex (RBX1:CUL4A:CUL4B:DDB2:DDB1 complex), XPC complex (XPC:RAD23A:RAD23B:CETN2 complex))

Gene products (43): ERCC6, GTF2H5, GTF2H4, POLD1, RBX1, CUL4A, CUL4B, ERCC8, DDB1, ERCC5, XPA, RPA1, CDK7, MNAT1, CCNH, ERCC2, ERCC3, GTF2H1, GTF2H2, GTF2H3, ERCC1, ERCC4, POLD2, POLD3, POLD4, POLE, POLE2, POLE3, POLE4, PCNA, RFC1, RFC2, RFC3, RFC4, RFC5, LIG1, DDB2, XPC, RAD23A, RAD23B, CETN2, RPA2, RPA3

Diagram labels: Global genome repair; Transcription-coupled repair; Stalled polymerase; Damage recognition; DNA unwinding; Incision; Excision and DNA synthesis; Ligation
References:
- Nucleotide excision repair REPAIRtoire. URL https://repairtoire.genesilico.pl/Pathway/2/
- KEGG https://www.genome.jp/dbget-bin/www_bget?pathway+hsa03420. KEGG Pathway hsa03420